Ferric enterobactin transport system permease protein fepD (fepD, PA4160)

Organism: Pseudomonas aeruginosa PAO1
Location: Cell inner membrane; Multi-pass membrane protein
General function: Involved in transporter activity
Specific function: Part of the binding-protein-dependent transport system for ferric enterobactin. Probably responsible for the translocation of the substrate across the membrane

Pathways:
Biosynthesis of siderophore group nonribosomal peptides (PW000760); ABC transporters (pae02010)

Gene Ontology:
Component: cell part; membrane
Function: transporter activity
Process: establishment of localization; transport